marinopyrrole A, marinopyrrole E, marinopyrrole D, marinopyrrole C and 1 more biosynthetic gene cluster from Streptomyces sp. CNQ-418 (MIBiG BGC0001159)

Organism: Streptomyces sp. CNQ-418 (NCBI taxon 467194)
Biosynthetic class: NRPS, Type I; PKS, Type I
Locus: JX157625.1. Evidence linking the locus to the compound: Knock-out studies; Heterologous expression
Annotation: completeness complete, quality questionable.

Compounds
- marinopyrrole A: C22H12Cl4N2O4, 507.9551 Da; SMILES OC1=CC=CC=C1C(=O)C1=CC(Cl)=C(Cl)N1C1=C(NC(Cl)=C1Cl)C(=O)C1=CC=CC=C1O; bioactivity: antibacterial; database ids npatlas:NPA03314
- marinopyrrole E: C22H11BrCl4N2O4, 585.8656 Da; SMILES OC1=CC=CC=C1C(=O)C1=C(N2C(Cl)=C(Cl)C=C2C(=O)C2=CC(Br)=CC=C2O)C(Cl)=C(Cl)N1; bioactivity: antibacterial; database ids npatlas:NPA02768
- marinopyrrole D: C22H11Cl5N2O4, 541.9161 Da; SMILES OC1=CC=CC=C1C(=O)C1=C(N2C(Cl)=C(Cl)C=C2C(=O)C2=CC(Cl)=CC=C2O)C(Cl)=C(Cl)N1; bioactivity: antibacterial; database ids npatlas:NPA013395
- marinopyrrole C: C22H11Cl5N2O4, 541.9161 Da; SMILES OC1=CC=CC=C1C(=O)C1=CC(Cl)=C(Cl)N1C1=C(NC(Cl)=C1Cl)C(=O)C1=CC(Cl)=CC=C1O; bioactivity: antibacterial; database ids npatlas:NPA04618
- marinopyrrole B: C22H11BrCl4N2O4, 585.8656 Da; SMILES OC1=CC=CC=C1C(=O)C1=C(N2C(Cl)=C(Cl)C(Br)=C2C(=O)C2=CC=CC=C2O)C(Cl)=C(Cl)N1; bioactivity: antibacterial; database ids npatlas:NPA01154

Assembly line
Module 1 on mpy7 (PKS modular): ketosynthase - acyltransferase - ACP
Module 2 on mpy7 (PKS modular): ketosynthase - acyltransferase - ACP
Module 3 on mpy6 (PKS modular): ketosynthase - acyltransferase - ketoreductase - thioesterase - ACP

Genes, in cluster order
- AFP87514.1: chloramphenicol 3-O-phosphotransferase
- AFP87515.1: hypothetical protein
- AFP87516.1: hsp90-like protein
- AFP87517.1: oxidoreductase. predicted role: biosynthetic, additional
- mpy1 (AFP87518.1): flavin reductase. predicted role: biosynthetic, additional
- mpy2 (AFP87519.1): proline adenyltransferase. role: precursor biosynthesis; domain order AMP-binding
- mpy3 (AFP87520.1): acyl-CoA dehydrogenase. role: precursor biosynthesis; domains Acyl-CoA_dh_N, Acyl-CoA_dh_M, Acyl-CoA_dh_1
- mpy4 (AFP87521.1): sodium/hydrogen exchanger. role: transport
- mpy5 (AFP87522.1): FADH2-dependent halogenase. predicted role: biosynthetic, additional
- mpy6 (AFP87523.1): type I polyketide synthase. role: scaffold biosynthesis; domain order PKS_KS(Hybrid-KS) - PKS_AT - PKS_KR - PP-binding - TD
- mpy7 (AFP87524.1): type I polyketide synthase. role: scaffold biosynthesis; domain order PKS_KS(Hybrid-KS) - PKS_AT - PKS_PP - PKS_KS(Hybrid-KS) - ACP
- mpy8 (AFP87525.1): 4'-phosphopantetheinyl transferase. role: activation / processing; domain order ACPS
- mpy9 (AFP87526.1): type II thioesterase. role: activation / processing; domain order Thioesterase
- mpy10 (AFP87527.1): FADH2-dependent halogenase. role: tailoring (shown by knock-out); domains Trp_halogenase
- mpy11 (AFP87528.1): FADH2-dependent halogenase. role: tailoring (shown by knock-out); domains Trp_halogenase
- mpy12 (AFP87529.1): ABC transporter. role: transport
- mpy13 (AFP87530.1): ABC transporter. role: transport
- mpy14 (AFP87531.1): ABC transporter. role: transport
- mpy15 (AFP87532.1): proline carrier protein. role: activation / processing; domain order PP-binding
- mpy16 (AFP87533.1): FADH2-dependent halogenase. role: precursor biosynthesis (shown by knock-out); domains Pyr_redox_2, DAO, Trp_halogenase
- AFP87534.1: 2-oxoglutarate ferredoxin oxidoreductase, alpha subunit. predicted role: biosynthetic, additional; domains TPP_enzyme_N
- AFP87535.1: 2-oxoglutarate ferredoxin oxidoreductase, beta subunit. predicted role: biosynthetic, additional; domains TPP_enzyme_C
- AFP87536.1: TetR family transcriptional regulator. predicted role: regulatory
- AFP87537.1: hypothetical protein
- AFP87538.1: transposase

References: PMID 22800473, doi:10.1021/jo1002054, doi:10.1128/aac.01211-10